Targets of GAT1
Saccharomyces cerevisiae S288C, Saccharomyces Genome Database

Regulator gene: YFL021W, Gat1p

Activated targets (3):
- UGA4 (YDL210W), Uga4p: gamma-aminobutyric acid import
- DAL80 (YKR034W), Dal80p: cellular response to nitrogen starvation
- MEP2 (YNL142W), ammonium permease MEP2: cellular response to nitrogen starvation
